EC 1.4.3.11: L-glutamate oxidase

Class: Oxidoreductases (EC 1.-.-.-) > Acting on the CH-NH2 group of donors (EC 1.4.-.-) > With oxygen as acceptor (EC 1.4.3.-)
Reaction catalysed:
- L-glutamate + O2 + H2O = 2-oxoglutarate + H2O2 + NH4(+)
Rhea reactions: L-glutamate + O2 + H2O = 2-oxoglutarate + H2O2 + NH4(+) (RHEA:20728)
Comments:
- The enzyme from Azotobacter previously listed under this number, which did not produce H2O2, was a crude cell-free extract which probably contained catalase.
Cofactors recorded on its proteins: FAD (4)

Swiss-Prot proteins (4 in 4 organisms):
- Hebeloma cylindrosporum: S4S6Z0
- Streptomyces diastatochromogenes: lgoX (A0A1B1PF34)
- Streptomyces sp: lgoX (Q8L3C7)
- Streptomyces viridosporus (strain ATCC 14672 / DSM 40746 / JCM 4963 / KCTC 9882 / NRRL B-12104 / FH 1290) (Streptomyces ghanaensis): lgoX (D6A5I3)
